Ortholog: magnesium transporter
KEGG ortholog K16075
Symbol: MRS2, MFM1

## Functional classification
KEGG Orthology (KO) > Brite Hierarchies > Protein families: signaling and cellular processes > Transporters
Transporters > Other transporters > Pores ion channels

## Genes in model organisms
Homo sapiens (human): MRS2
Mus musculus (house mouse): Mrs2
Saccharomyces cerevisiae (budding yeast): MRS2, MFM1
Arabidopsis thaliana (thale cress): MGT2, MGT1, MGT3, MGT4, MGT6, MGT5, MGT7, MGT10, MGT9
Rattus norvegicus (rat): Mrs2
Danio rerio (zebrafish): mrs2
Schizosaccharomyces pombe (fission yeast): mrs2
Oryza sativa japonica (Japanese rice): MRS2-F, MRS2-H, MRS2-A, MRS2-I, MRS2-C, MRS2-B, MRS2-G

## Cross-references
GO: 0015095
TC: 1.A.35.5

## References
Piskacek M et al. Conditional knockdown of hMRS2 results in loss of mitochondrial Mg(2+) uptake and cell death. J Cell Mol Med 13:693-700 (2009) doi:10.1111/j.1582-4934.2008.00328.x
Papp-Wallace KM and Maguire ME. Bacterial homologs of eukaryotic membrane proteins: the 2-TM-GxN family of Mg(2+) transporters. Mol Membr Biol 24:351-6 (2007) doi:10.1080/09687680701441883
Niegowski D and Eshaghi S. The CorA family: structure and function revisited. Cell Mol Life Sci 64:2564-74 (2007) doi:10.1007/s00018-007-7174-z
